A compound

## Properties
- Formula: C21H22O8
- Exact mass: 402.1315
- Mol weight: 402.3946

## Classification
- Lipids > PK  Polyketides > PK12 Flavonoids > PK1211 Flavones and Flavonols

The compound described above: 2-(2,5-Dimethoxyphenyl)-5,6,7,8-tetramethoxy-4H-1-benzopyran-4-one
KEGG compound C14943

## Cross-references
- CAS: 70460-30-9
- PubChem: 17395941
- ChEBI: 79467
- NIKKAJI: J2.790.752K
